Relations of Homo sapiens POR in Comparative Toxicogenomics Database, through Pathway Commons
Gene-to-gene relations here were derived automatically, often by joining two papers through a shared chemical. They need not mean that one gene acts on the other.

POR catalyses a step that precedes the step catalysed by CBLIF [PMID 11750760, 21215309]; GPX1 [PMID 8428933, 15184668, 20561902, 21215309, 25061110, 27558805 and 1 more]; GPX2 [PMID 8428933, 20561902, 21215309, 25061110, 27558805, 29058724]; GSTP1 [PMID 15231573, 20561902, 21215309, 25061110, 27558805, 29058724]; GSTZ1 [PMID 1846734, 20561902, 21215309, 25061110, 27558805, 29058724]; MPO [PMID 20561902, 21215309, 25061110, 27558805, 29058724, 34085520]; SOD1 [PMID 19243126, 20561902, 21215309, 25061110, 27558805, 29058724]; SOD2 [PMID 15964507, 16619034, 17895890, 18930813, 19265433, 20561902 and 7 more].
POR changes the state of AKT1 [PMID 20561902, 21215309, 25061110, 27558805, 29058724, 30296409]; ALB [PMID 20561902, 21215309, 23246481, 25061110, 27558805, 29058724]; AMY1A [PMID 20561902, 21215309, 25061110, 27558805, 29058724, 32714076]; APP [PMID 20561902, 21215309, 22906069, 25061110, 25211009, 27558805 and 1 more]; AS3MT [PMID 20561902, 21215309, 25061110, 27558805, 27721063, 29058724]; ATM [PMID 20561902, 21215309, 25061110, 27558805, 29058724, 30296409]; ATP7A [PMID 20561902, 21215309, 21242307, 25061110, 27558805, 29058724]; ATP7B [PMID 20561902, 21215309, 21242307, 25061110, 27558805, 29058724]; BECN1 [PMID 20525898, 20561902, 21215309, 25061110, 27558805, 29058724]; BID [PMID 15799720, 16157298, 16647178, 20561902, 21215309, 21431366 and 3 more]; BRD4 [PMID 20561902, 21215309, 24759736, 25061110, 27558805, 29058724]; CASP3 [PMID 9989825, 10936186, 12672908, 14505808, 14753751, 15242773 and 38 more]; CASP7 [PMID 20561902, 21215309, 25061110, 27558805, 29058724, 34077701]; CASP9 [PMID 12626342, 15876423, 20561902, 20878536, 21215309, 25005833 and 7 more]; CAV1 [PMID 20561902, 21215309, 21705337, 25061110, 25512378, 27558805 and 1 more]; CAVIN1 [PMID 20561902, 21215309, 21705337, 25061110, 27558805, 29058724]; CCL2 [PMID 18303122, 19158351, 20561902, 21215309, 25061110, 26766292 and 3 more]; CCL21 [PMID 20561902, 21215309, 25061110, 27558805, 29058724, 33491125]; CCL25 [PMID 20561902, 21215309, 25061110, 27558805, 29058724, 33491125]; CCL26 [PMID 20561902, 21215309, 25061110, 27558805, 29058724, 33491125]; CCL5 [PMID 20561902, 21215309, 21963154, 25061110, 27558805, 29058724]; CD59 [PMID 12361925, 17045307, 20561902, 21215309, 25061110, 27558805 and 1 more]; CDH1 [PMID 18791180, 20561902, 21215309, 25061110, 27558805, 29058724]; CDH5 [PMID 20561902, 21215309, 24211779, 25061110, 27558805, 29058724]; CDKN1A [PMID 20561902, 21215309, 25061110, 27558805, 29058724, 29486183].
POR changes the state of CEBPB [PMID 9378980, 20561902, 21215309, 25061110, 27558805, 29058724]; CLU [PMID 20561902, 21215309, 21242307, 25061110, 27558805, 29058724]; CTNNB1 [PMID 20561902, 21215309, 24211779, 25061110, 27558805, 29058724]; CXCL1 [PMID 20561902, 21215309, 25061110, 27558805, 29058724, 33491125]; CXCL5 [PMID 20561902, 21215309, 25061110, 27558805, 29058724, 33491125]; CXCL6 [PMID 20561902, 21215309, 25061110, 27558805, 29058724, 33491125]; CXCL8 [PMID 8969274, 15337792, 19706323, 20302854, 20457211, 20561902 and 7 more]; CYCS [PMID 20525898, 20561902, 21215309, 25061110, 27558805, 29058724]; DKK4 [PMID 20561902, 21215309, 25061110, 27558805, 29058724, 33491125]; EDN1 [PMID 14623829, 20021702, 20561902, 21215309, 25061110, 27558805 and 1 more]; EIF4E [PMID 9545260, 20561902, 21215309, 25061110, 27558805, 29058724]; EIF4EBP1 [PMID 9545260, 20561902, 21215309, 25061110, 27558805, 29058724]; FGF2 [PMID 8849686, 20561902, 21215309, 25061110, 27558805, 29058724]; FGFR1 [PMID 8849686, 20561902, 21215309, 25061110, 27558805, 29058724]; FN1 [PMID 15086456, 20561902, 21215309, 25061110, 27558805, 29058724]; HMGB1 [PMID 17513788, 20561902, 21215309, 25061110, 27558805, 29058724]; HMOX1 [PMID 20561902, 21215309, 21552291, 25061110, 27558805, 29058724]; HPRT1 [PMID 7508562, 20561902, 21215309, 22539617, 25061110, 27558805 and 2 more]; HSPA1A [PMID 17513788, 20561902, 21215309, 25061110, 27558805, 29058724]; ICAM1 [PMID 20561902, 21215309, 25061110, 27558805, 28214884, 29058724]; IKBKG [PMID 20561902, 21215309, 25061110, 27558805, 29058724, 30296409]; IL18 [PMID 18951874, 20561902, 21215309, 25061110, 27558805, 29058724]; IL1B [PMID 20561902, 21215309, 25061110, 27558805, 29058724, 29274434]; IL1R1 [PMID 16354686, 20561902, 21215309, 25061110, 27558805, 29058724]; IL22 [PMID 20561902, 21215309, 25061110, 27558805, 29058724, 33491125].
POR changes the state of IL6 [PMID 9378980, 10022265, 19457452, 19706323, 20561902, 21215309 and 8 more]; IL6ST [PMID 20561902, 21215309, 25061110, 27558805, 29058724, 33491125]; KEAP1 [PMID 20561902, 21215309, 25061110, 25742418, 27558805, 29058724]; LHB [PMID 20561902, 21215309, 25061110, 27558805, 29058724, 33491125]; MAP2K7 [PMID 20561902, 21215309, 25061110, 27558805, 28939911, 29058724]; MAP3K5 [PMID 20561902, 21215309, 25061110, 27558805, 28939911, 29058724]; MDM2 [PMID 20561902, 21215309, 21552291, 25061110, 27558805, 29058724]; MIF [PMID 20561902, 21215309, 25061110, 27558805, 29058724, 33491125]; MMP2 [PMID 15531749, 20561902, 21215309, 25061110, 27558805, 29058724]; MMP9 [PMID 15531749, 20561902, 21215309, 25061110, 27558805, 29058724]; MTOR [PMID 20561902, 21215309, 25061110, 27558805, 29058724, 30296409]; MYD88 [PMID 16354686, 20561902, 21215309, 25061110, 27558805, 29058724]; NFE2L2 [PMID 20561902, 21215309, 24866057, 25061110, 27558805, 29058724 and 1 more]; NFKB1 [PMID 9378980, 9973483, 10022265, 11961005, 20561902, 21215309 and 3 more]; NFKBIA [PMID 20561902, 21215309, 21347231, 25061110, 27558805, 29058724]; NOS3 [PMID 19105596, 20561902, 21215309, 25061110, 27558805, 29058724]; NOTCH1 [PMID 20561902, 21215309, 25061110, 25108166, 27558805, 29058724]; PARP1 [PMID 14505808, 15228596, 15876423, 18977016, 19557877, 19815691 and 16 more]; PIK3C3 [PMID 20525898, 20561902, 21215309, 25061110, 27558805, 29058724]; PTK2 [PMID 11181820, 11329530, 12177198, 12472888, 12642403, 14505808 and 53 more]; RELA [PMID 9378980, 9973483, 10022265, 11961005, 20561902, 21215309 and 4 more]; SELE [PMID 20561902, 21215309, 25061110, 27558805, 28214884, 29058724]; SERPINE1 [PMID 11681624, 21215309]; SIRT1 [PMID 20561902, 21215309, 25061110, 25512378, 27558805, 29058724]; SOD1 [PMID 15096637, 15620721, 20561902, 21215309, 25061110, 27558805 and 2 more].
POR changes the state of SP1 [PMID 19105596, 20561902, 21215309, 25061110, 27558805, 29058724]; SPP1 [PMID 20561902, 21215309, 25061110, 27558805, 29058724, 33491125]; SREBF2 [PMID 18032389, 20561902, 21215309, 25061110, 27558805, 29058724]; TGFB1 [PMID 19268487, 21215309]; TNF [PMID 7539275, 11726202, 19926933, 20561902, 21215309, 23691207 and 5 more]; TNFRSF1A [PMID 15550384, 20561902, 21215309, 25061110, 27558805, 29058724 and 1 more]; TNFSF13B [PMID 20561902, 21215309, 25061110, 27558805, 29058724, 33491125]; TP53 [PMID 15242773, 20561902, 21215309, 21552291, 25061110, 27558805 and 1 more]; TRAF6 [PMID 16354686, 20561902, 21215309, 25061110, 27558805, 29058724]; VCAM1 [PMID 20561902, 21215309, 25061110, 27558805, 28214884, 29058724]; VDAC1 [PMID 20561902, 20937774, 21215309, 25061110, 27558805, 28343033 and 1 more]; VDAC2 [PMID 20561902, 21215309, 25061110, 27558805, 29058724, 29229420]; VEGFA [PMID 19910455, 20561902, 21215309, 25061110, 27558805, 29058724]; XBP1 [PMID 20561902, 21215309, 23885834, 25061110, 27558805, 29058724].
POR controls consumption of 1,3-Dinitropyrene [PMID 11113705]; 1,8-Dinitropyrene [PMID 11113705]; 3-Nitrofluoranthene [PMID 11113705]; 5-Hydroxyflavone [PMID 30964977]; acetic acid [PMID 21933969]; ametryn [PMID 8971136]; aristolochic acid A [PMID 26845733]; chrysin [PMID 30964977]; diaziquone [PMID 21215309, 25061110]; diquat [PMID 21215309, 25061110]; doxorubicin [PMID 15942634]; ellipticine [PMID 22390216]; menadione [PMID 20561902, 27558805, 29058724]; nemorubicin [PMID 15465924]; nitrofurantoin [PMID 18206659]; paraquat [PMID 21215309, 25061110]; terbutryn [PMID 8971136].
POR controls expression of CYP2D6; GCLC [PMID 34021431]; NFE2L2 [PMID 34021431].
POR controls production of 9-hydroxyellipticine [PMID 22390216]; hydrogen peroxide [PMID 20561902, 21215309, 25061110, 27558805, 29058724]; hydroxyl [PMID 21215309]; superoxide [PMID 21215309].
POR has its expression controlled by FGF2 [PMID 37664457]; PPARA [PMID 19710929]; PPARG [PMID 16197558].
POR is affected by (-)-epigallocatechin 3-gallate [PMID 15998352]; 2,2',4,4'-Tetrabromodiphenyl ether [PMID 31675489]; 2,3,7,8-tetrachlorodibenzodioxine [PMID 16960034, 17949056, 19770486, 19933214, 20106945, 21632981 and 5 more]; 2,4,6-tribromophenol [PMID 31675489]; 2,4-dibromophenyl 2,4,6-tribromophenyl ether [PMID 31675489]; 3,3',5,5'-tetrabromobisphenol A [PMID 31675489]; 6',7'-Dihydroxybergamottin [PMID 23146034]; Bisphenol B [PMID 34186270]; Copper [PMID 20971185]; Gold [PMID 28433809]; HEME [PMID 22390216]; N(alpha)-methyl-L-tryptophan [PMID 31054353]; N,N-diethyl-m-toluamide [PMID 27091632]; NADP [PMID 21215309]; Rosiglitazone [PMID 16597547, 21515302, 24848799, 25572481]; Selenium [PMID 19244175]; Thioctic Acid [PMID 16391466, 21932800, 24120545]; Vitamin E [PMID 19244175]; acetylsalicylic acid [PMID 15928584]; acrolein [PMID 32699268]; aflatoxin B1 [PMID 20106945, 27153756]; all-trans-retinoic acid [PMID 15498508, 15894607, 16882163]; alpha-pinene [PMID 32699268]; anastrozole [PMID 35206146]; androst-4-ene-3,17-dione [PMID 35206146].
POR is affected by aristolochic acid A [PMID 33212167]; atrazine [PMID 22378314]; benzene [PMID 19162166]; benzo[a]pyrene [PMID 20106945, 27901495, 32234424]; bisphenol A [PMID 21786754, 24752506, 25181051, 27156127, 29275510, 30903817 and 5 more]; bisphenol F [PMID 34186270]; bosentan [PMID 29761207]; cadmium dichloride [PMID 20934533, 24527689]; caffeine [PMID 35688186]; carbamazepine [PMID 17112801]; ciglitazone [PMID 16197558]; cinnamaldehyde [PMID 19000754]; cisplatin [PMID 27392435]; cycloheximide [PMID 27496950]; cyclosporin A [PMID 20106945, 25562108]; decabromodiphenyl ether [PMID 31675489]; dibenziodolium [PMID 20934533, 21215309, 31356851]; dimethyl sulfoxide [PMID 11368792]; doxorubicin [PMID 29803840]; fenofibrate [PMID 16707586, 25572481]; fipronil [PMID 27091632]; hemin [PMID 11368792]; hyperforin [PMID 24259679]; ivermectin [PMID 32959892]; ketoconazole [PMID 24120545].
POR is affected by leflunomide [PMID 24136188, 28988120]; lipopolysaccharide [PMID 22777745]; menadione [PMID 27558805]; ozone [PMID 32699268]; paracetamol [PMID 17202762, 21420995, 32479839, 33387578]; paraquat [PMID 17935786, 22846377, 34097952]; pentachlorophenol [PMID 18486366]; perfluorobutanesulfonic acid [PMID 33772556]; perfluorodecanoic acid [PMID 23567314]; perfluorododecanoic acid [PMID 23567314]; perfluoroheptanoic acid [PMID 23567314]; perfluorohexanesulfonic acid [PMID 23567314]; perfluorohexanoic acid [PMID 23567314]; perfluorononanoic acid [PMID 23567314, 32588087]; perfluorooctane-1-sulfonic acid [PMID 20936131, 23567314, 32979393, 33772556, 36864359]; perfluorooctanoic acid [PMID 18467677, 19162173, 20936131, 23567314, 32588087, 33772556]; perfluoroundecanoic acid [PMID 23567314]; phenobarbital [PMID 12807726, 15089088, 16940010, 19084549, 19159669, 19162173 and 9 more]; pirinixic acid [PMID 19710929]; poly(ethylene imine) [PMID 28433809]; quercetin [PMID 14633740, 15998352, 24120545]; ribonucleotide; sarin [PMID 19522546]; sodium arsenite [PMID 11353140, 12016162, 12760830]; sulforaphane [PMID 31838189].
POR is affected by tamibarotene [PMID 15498508]; thiacloprid [PMID 32201337]; tranylcypromine [PMID 24120545]; trichostatin A [PMID 28542535]; troglitazone [PMID 16597547, 19631733, 25572481]; urethane [PMID 28818685]; usnic acid [PMID 22777745]; valproic acid [PMID 19136453, 21427059, 29154799]; volatile organic compound [PMID 32699268]; zinc pyrithione [PMID 21424779].
POR is in a complex with ESR1.